hsa-miR-548b-5p
Homo sapiens, DIANA-TarBase

Experimentally supported targets (69):
- ACSL4 (acyl-CoA synthetase long chain family member 4)
- ADGRL2 (adhesion G protein-coupled receptor L2)
- ANP32A (acidic nuclear phosphoprotein 32 family member A)
- ARL6IP1 (ARL6 interacting reticulophagy regulator 1)
- ATM (ATM serine/threonine kinase)
- BCLAF1 (BCL2 associated transcription factor 1)
- BMP2K (BMP2 inducible kinase)
- BRWD1 (bromodomain and WD repeat domain containing 1)
- C11orf58 (chromosome 11 open reading frame 58)
- CCDC47 (coiled-coil domain containing 47)
- CDC50A (cell division cycle 50 P4-ATPase accessory subunit A)
- CDKN2AIP (CDKN2A interacting protein)
- CELF2 (CUGBP Elav-like family member 2)
- CEMIP2 (cell migration inducing hyaluronidase 2)
- CGAS (cyclic GMP-AMP synthase)
- CRIM1 (cysteine rich transmembrane BMP regulator 1)
- DCP1A (decapping mRNA 1A)
- EIF3M (eukaryotic translation initiation factor 3 subunit M)
- ENPP4 (ectonucleotide pyrophosphatase/phosphodiesterase 4)
- ERO1B (endoplasmic reticulum oxidoreductase 1 beta)
- F13A1 (coagulation factor XIII A chain)
- FAM135A (family with sequence similarity 135 member A)
- FAM78A (family with sequence similarity 78 member A)
- FBXO21 (F-box protein 21)
- H3-3B (H3.3 histone B)
- IPO7 (importin 7)
- KLC1 (kinesin light chain 1)
- LSM8 (LSM8 homolog, U6 small nuclear RNA associated)
- LY75 (lymphocyte antigen 75)
- MEF2A (myocyte enhancer factor 2A)
- MIER3 (MIER family member 3)
- MNX1 (motor neuron and pancreas homeobox 1)
- NBPF12 (NBPF member 12)
- NECAP1 (NECAP endocytosis associated 1)
- NSMAF (neutral sphingomyelinase activation associated factor)
- OAS2 (2'-5'-oligoadenylate synthetase 2)
- PAM (peptidylglycine alpha-amidating monooxygenase)
- PANK3 (pantothenate kinase 3)
- PLS1 (plastin 1)
- POLK (DNA polymerase kappa)
- PPFIA1 (PPFI scaffold protein A1)
- PPM1L (protein phosphatase, Mg2+/Mn2+ dependent 1L)
- PSMB5 (proteasome 20S subunit beta 5)
- PTK2 (protein tyrosine kinase 2)
- PUM2 (pumilio RNA binding family member 2)
- RAB14 (RAB14, member RAS oncogene family)
- RALGAPB (Ral GTPase activating protein non-catalytic subunit beta)
- RESF1 (retroelement silencing factor 1)
- RTRAF (RNA transcription, translation and transport factor)
- RUFY2 (RUN and FYVE domain containing 2)
- SDE2 (spliceosome associated SDE2)
- SERPINA3 (serpin family A member 3)
- SGCB (sarcoglycan beta)
- SKI (SKI proto-oncogene)
- SNX9 (sorting nexin 9)
- SPATS2 (spermatogenesis associated serine rich 2)
- SPINK1 (serine peptidase inhibitor Kazal type 1)
- STT3B (STT3 oligosaccharyltransferase complex catalytic subunit B)
- SYPL1 (synaptophysin like 1)
- TACC1 (transforming acidic coiled-coil containing protein 1)
- TMEM167B (transmembrane protein 167B)
- TRA2B (transformer 2 beta homolog)
- TRAPPC10 (trafficking protein particle complex subunit 10)
- TRAPPC2 (trafficking protein particle complex subunit 2)
- TULP4 (TUB like protein 4)
- UBE4A (ubiquitination factor E4A)
- USP12 (ubiquitin specific peptidase 12)
- WAPL (WAPL cohesin release factor)
- YIPF2 (Yip1 domain family member 2)
